Reaction: ATP (MNXM3) + GLNL-CPLX (MNXM525922) = ADP (MNXM40333) + PROTEIN-NRIIP (MNXM680870)
Not balanced or not checked.
Compounds:
- ATP (MNXM3; chebi:30616), C10H12N5O13P3, charge -4, SMILES NC1=NC=NC2=C1N=CN2[C@@H]1O[C@H](COP(=O)([O-])OP(=O)([O-])OP(=O)([O-])[O-])[C@@H](O)[C@H]1O
- GLNL-CPLX (MNXM525922; seedM:cpd29288)
- ADP (MNXM40333; chebi:456216), C10H12N5O10P2, charge -3, SMILES NC1=NC=NC2=C1N=CN2[C@@H]1O[C@H](COP(=O)([O-])OP(=O)([O-])[O-])[C@@H](O)[C@H]1O
- PROTEIN-NRIIP (MNXM680870; seedM:cpd29529)

The same reaction in each source database:
- ModelSEED: ATP + GLNL-CPLX = ADP + PROTEIN-NRIIP

Names: RXN0-6532.c

Source identifiers: ModelSEED rxn28774
MetaNetX MNXR178509
